phosphatidylethanolamine dioctadec-11-enoyl (cpd15534) in ModelSEED biochemistry

formula C41H78NO8P, charge 0, mass 743.0

Synonyms: phosphatidylethanolamine (dioctadec-11-enoyl, n-C18:1)

BiGG pe181

Formed in:
- ATP + octadecenoate + 2-Acyl-sn-glycero-3-phosphoethanolamine octadec-11-enoyl <=> PPi + AMP + phosphatidylethanolamine dioctadec-11-enoyl (rxn07952, EC 2.3.1.40)
- H2O [inside] + ATP [inside] + phosphatidylethanolamine dioctadec-11-enoyl [inside] => ADP [inside] + Phosphate [inside] + H+ [inside] + phosphatidylethanolamine dioctadec-11-enoyl [outside] (rxn09079)
- 2 H+ + phosphatidylserine dioctadec-11-enoyl <=> CO2 + phosphatidylethanolamine dioctadec-11-enoyl (rxn09203, EC 4.1.1.65)
Consumed in:
- 2 S-Adenosyl-L-methionine + phosphatidylethanolamine dioctadec-11-enoyl <=> 2 S-Adenosyl-homocysteine + 3 H+ + cyclopropane phosphatidylethanolamine dioctadec-11,12-cyclo-anoyl (rxn08208, EC 2.1.1.79)
- kdo2-lipid a + phosphatidylethanolamine dioctadec-11-enoyl <=> 1,2-Diacyl-sn-glycerol dioctadec-11-enoyl + phosphoethanolamine KDO(2)-lipid (A) (rxn09083)
- H2O + phosphatidylethanolamine dioctadec-11-enoyl <=> H+ + octadecenoate + 2-Acyl-sn-glycero-3-phosphoethanolamine octadec-11-enoyl (rxn09136, EC 3.1.1.32)
- H2O + phosphatidylethanolamine dioctadec-11-enoyl <=> H+ + L-2-Lysophosphatidylethanolamine + octadecenoate (rxn09157, EC 3.1.1.4)